Candidate Homo sapiens genes, from OCR of the figure and alias matching: PTS, GAK, ACO1

Caption: A subset of the up-regulated genes with known function in response to maize root exudates. The significantly up-regulated genes by the root exudates were mapped in the KEGG pathway and the diagram was accordingly adapted. The products encoded by the up-regulated genes were highlighted in red, whilst the down-regulated YadH was highlighted in green. CM stands for cell membrane.
Paper: Transcriptomic profiling of Bacillus amyloliquefaciens FZB42 in response to maize root exudates. Ben Fan, et al. BMC Microbiol. 2012;12:116-116. PMC3438084, F6
Pathway figure: A subset of the up-regulated genes with known function in response to maize root exudates
